RANBPM-SMP1 complex
Homo sapiens, CORUM

This complex may be involved in the process of male germ cell differentiation.

Functions: cytoplasm; gamete generation
Cell line: HeLa cells
Purification: two hybrid; coimmunoprecipitation; pull down
Reference: PMID 15014887

Subunits (2):
- RANBP9 (RAN binding protein 9): Ran-binding protein 9
- TMEM50A (transmembrane protein 50A): Transmembrane protein 50A
